Automatic matches of the figure's words to Homo sapiens gene names (unchecked): SMO, PTCH1, PTCH2, FGF2, FGFR3, GLI1, KIT, AMPD3, SP1, CBL, CDK7, BRD4

Caption: The mechanism of action of existing drugs targeting KIT expression and mutations. In this figure we describe several inhibitors targeting KIT expression and function. Therapeutic strategies of TKIs targeting KIT mutations in gastrointestinal stromal tumors: fist-line therapy-Imatinib; second-line therapy-Sunitinib; third-line therapy-Regorafenib; fourth-line therapy-Ripretinib. Other new drugs targeting KIT mutations in gastrointestinal stromal tumors: Avapritinib, Larotrectinib, Entrectinib, Bezuclastinib, Carbozantinib, Sorafenib. The c-KIT-Hsp90Β-Apaf-1 complex inhibits the ubiquitination degradation of mutant KIT. Bortezomib binds to Cbl, destabilizing the c-KIT-Hsp90Β-Apaf-1 complex and releasing Apaf-1, and then KIT proteins are internalized and degraded in GIST cells. IPI-504, IPI-493, TAS-116, AT13387 and NVP-AUY922 are HSP90 inhibitors. HDAC inhibitors, SAHA and LBH589, attenuate the activity of HSP90 by acetylating on HSP90 gene. For Hh pathway, HHs, SMO and GI1/2 have their own inhibitors. PI3K/mTOR inhibitor voxtalisib, the pan-PI3K inhibitor pilaralisib, and the PI3K-restricted inhibitor alpelisib all reducing GIST cell proliferation. TAT-N24 and the emerging PI3K or P55PIK inhibitors, such as Copanlisib, both inhibit NF -κB. BGJ398, PD173074 and nintedanib are FGFR inhibitor targeting FGFR1-4. ACK1 inhibitor AIM-100 or ACK1 siRNA inhibits ACK1. CS-1 and CS-2 are functioned as FTO inhibitors preventing KIT m6A mRNA demethylation. BBIs can reverse the transcription abnormalities of KIT gene which are induced by BRD4. Mithramycin A inhibits the TF, SP1, and HZ1 decreases the transcriptions of OSR1
Paper: KIT mutations and expression: current knowledge and new insights for overcoming IM resistance in GIST. Shishan Zhou, et al. Cell Commun Signal. 2024;22(NA). PMC10898159, F3
Pathway figure: Mechanism of action of existing drugs targeting KIT expression and mutations
